THRB-AS1 (Homo sapiens): relations recorded in Comparative Toxicogenomics Database

THRB-AS1 is affected by butanal [PMID 26079696].